EC 2.7.11.17: Ca2+/calmodulin-dependent protein kinase (BRENDA) (part 4 of 17)

Substrates and products (continued):
- the enzyme performs autophosphorylation at Thr286 activating the enzyme activity, and at Thr305/Thr306, which inhibits calmodulin binding and enzyme activation; Rattus norvegicus [Robison 2007]
- the enzyme prefers lysine-rich substrates, no activity with phosvitin and bovine serum albumin, the enzyme performs strictly Ca2+-dependent autophosphorylation which is influenced by substrates, overview; Funaria hygrometrica [D'Souza 2003]
- ATP + 40S-ribosomal protein S6 -> ? (rat brain); Rattus norvegicus [Schulman 1985]
- ATP + a protein -> ADP + a phosphoprotein; Mammalia [Johnson 1996]
- ATP + Akt -> ADP + phosphorylated Akt; Homo sapiens [Gocher 2017]
- ATP + Akt -> ADP + phosphorylated Akt (substrate of CaM-KII, phosphorylation at Thr308); Mus musculus, Homo sapiens, Rattus norvegicus [Rodriguez-Mora 2005b]
- ATP + alpha-casein -> ADP + phosphorylated alpha-casein; Coprinopsis cinerea, Coprinopsis cinerea 326 [Yamashita 2018]
- ATP + alpha-subunit of the cardiac Na+ channel NaV1.5-GST fusion peptide -> ADP + phosphorylated alpha-subunit of the cardiac Na+ channel NaV1.5-GST fusion peptide (phosphorylated in vitro by CaMKII predominantly on the I-II linker); Cavia porcellus [Aiba 2010]
- ATP + autocamtide-2 -> ADP + phosphorylated autocamtide-2 (highly selective peptide substrate for calcium/calmodulin-dependent protein kinase II); Mus musculus, Caenorhabditis elegans [Hoffman 2011]
- ATP + autocamtide-2 -> ADP + phosphorylated autocamtide-2 (substrate in activity assay); Mus musculus [Luo 2008]
- ATP + Bcl10 -> ADP + phosphorylated Bcl10 (phosphorylation by CaMKII at Ser138, recombinant FLAG-tagged Bcl10 substrate expressed in HEK-293T cells); Rattus norvegicus [Ishiguro 2007]
- ATP + beta-Pak-interacting exchange factor -> ADP + phosphorylated beta-Pak-interacting exchange factor (beta-Pak-interacting exchange factor is phosphorylated at Ser156); Rattus norvegicus [Saneyoshi 2008]
- ATP + biotinylated Thr-Arg-Ser-Ala-Ile-Arg-Arg-Ala-Ser-Thr-Ile-Glu-Met-Pro-Gln-Gln-Ala-Arg-Gln -> ADP + biotinylated Thr-Arg-Ser-Ala-Ile-Arg-Arg-Ala-Ser-phospho-Thr-Ile-Glu-Met-Pro-Gln-Gln-Ala-Arg-Gln (biotinylated phospholamban Thr17 peptide substrate); Homo sapiens [Huynh 2011]
- ATP + Blc10 -> ADP + phosphorylated Blc10 (activation); Homo sapiens [Ishiguro 2006]
- ATP + bovine serum albumin -> ADP + phosphorylated bovine serum albumin (low activity); Candida albicans [Dhillon 2003]
- ATP + Ca2+/calmodulin-dependent protein kinase I -> ADP + phosphorylated Ca2+/calmodulin-dependent protein kinase I; Homo sapiens [Kukimoto-Niino 2011]
- ATP + Ca2+/calmodulin-dependent protein kinase IV -> ADP + phosphorylated Ca2+/calmodulin-dependent protein kinase IV; Homo sapiens [Kukimoto-Niino 2011]
- ATP + Cabin1 -> ADP + phosphorylated Cabin1 (a transcriptional corepressor of myocyte enhancer factor 2, phosphorylation at Ser2126 by CaMKIV creates a docking site for protein 14-3-3, which causes nuclear export, no activity with Cabin1 mutant S2126A); Homo sapiens [Pan 2005]
- ATP + caldesmon -> ADP + caldesmon phosphate; Gallus gallus [Krymsky 1999]
- ATP + caldesmon -> ADP + caldesmon phosphate (less efficient than synapsin); Gallus gallus [Ikebe 1990]
- ATP + caldesmon <=> ADP + caldesmon phosphate; Gallus gallus [Scott-Woo 1988, Ngai 1984, Ngai 1985]
- ATP + cAMP response element binding protein -> ADP + phosphorylated cAMP response element binding protein; Gallus gallus [Perez-Garcia 2008]
- ATP + cAMP response element-binding protein -> ADP + phosphorylated cAMP response element-binding protein; Mus musculus [Wang 2008c]
- ATP + cAMP response element-binding protein -> ADP + phosphorylated cAMP response element-binding protein (i.e. CREB); Mus musculus [Anderson 2004]
- ATP + cAMP-response element binding protein -> ADP + phosphorylated cAMP-response element binding protein; Rattus norvegicus [Wang 2008a]
- ATP + cAMP-response element binding protein -> ADP + phosphorylated cAMP-response element binding protein (i.e. CREB, phosphorylation by CaMKII and CaMKIV at Ser133, and phosphorylation by CaMKII at Ser142); Rattus norvegicus [Zhang 2004]
- ATP + cAMP-response element-binding protein -> ADP + phosphorylated cAMP-response element-binding protein (i.e. CREB, phosphorylation at S133, substrate of CaMKIV and CaMKII); eukaryota [Hunter 1995]
- ATP + cAMP-responsive element-binding protein -> ADP + phosphorylated cAMP-responsive element-binding protein (i.e. CREB, phosphorylation at Ser133); Rattus norvegicus [Fang 2005]
- ATP + CARMA1 -> ADP + phosphorylated CARMA1 (activation by phosphorylation at Ser109, interaction with Bcl10 is facilitated); Homo sapiens [Ishiguro 2006]
- ATP + casein -> ? (rat brain); Rattus norvegicus [Schulman 1985]
- ATP + casein -> ADP + phosphocasein; Gallus gallus [Scott-Woo 1988]
- ATP + casein -> ADP + phosphocasein (phosphorylation at about 60% the rate of caldesmon); Gallus gallus [Ikebe 1990]
- ATP + casein -> ADP + phosphorylated casein; Funaria hygrometrica [D'Souza 2003]
- ATP + casein -> ADP + phosphorylated casein (low activity); Candida albicans [Dhillon 2003]
- ATP + CREB -> ADP + phosphorylated CREB (i.e. cAMP-response element binding protein, substrate of CaM-KI, phosphorylation at Ser133); Mus musculus, Homo sapiens, Rattus norvegicus [Rodriguez-Mora 2005b]
- ATP + cyclic AMP response element binding protein -> ADP + phosphorylated cyclic AMP response element binding protein (phosphorylated at Ser133); Cavia porcellus [Vibert 2008]
- ATP + dystrophin Dp71d -> ADP + phosphorylated dystrophin Dp71d (a nuclear splicing isoform of Dp71, several potential sites for phosphorylation); Rattus norvegicus [Calderilla-Barbosa 2006]
- ATP + estrogen-receptor from calf uterus -> ?; Rattus norvegicus [Schulman 1985]
- ATP + eukaryotic translation initiation factor 4B -> ADP + phosphorylated eukaryotic translation initiation factor 4B; Homo sapiens [Masaoka 2008]
- ATP + GABA A receptor -> ADP + phosphorylated GABA A receptor; Rattus norvegicus [Houston 2008]
- ATP + GABA-modulin -> ?; Rattus norvegicus [Schulman 1985]
- ATP + glutamate receptor subunit GluR1 -> ADP + phosphorylated glutamate receptor subunit GluR1 (phosphorylation at Ser831); Homo sapiens [Tsui 2006]
- ATP + glutamate receptor subunit NR2B -> ADP + phosphorylated glutamate receptor subunit NR2B; Homo sapiens [Tsui 2006]
- ATP + glycogen synthase -> ? (rat brain); Rattus norvegicus [Schulman 1985]
- ATP + glycogen synthase -> ADP + phosphorylated glycogen synthase; eukaryota [Hunter 1995]
- ATP + glycosylated phosducin-like protein -> ADP + glycosylated phosducin-like phosphoprotein; Mus musculus [Sanchez-Blazquez 2008]
- ATP + group I metabotropic glutamate receptor -> ADP + phosphorylated group I metabotropic glutamate receptor (CaMKIV contributes to the upregulation of fragile X mental retardation protein induced by stimulating group I metabotropic glutamate receptors); Mus musculus [Wang 2008c]
- ATP + histone -> ? (3S); Rattus norvegicus [Hoshi 1989]
- ATP + histone -> ? (5S, 6S, 7S); Rattus norvegicus [Boulton 1991]
- ATP + histone -> ? (8S); Rattus norvegicus [Boulton 1991, Hoshi 1989]
- ATP + histone -> ? (H1 (best substrate)); Rattus norvegicus, Bos taurus [Schanen 1992, Ishiguro 1992]
- ATP + histone -> ? (H2a or H2b); Bos taurus [Ishiguro 1992]
- ATP + histone -> ? (V-S); Rattus norvegicus [Schanen 1992]
- ATP + histone -> ? (not: 2AS); Rattus norvegicus [Boulton 1991]
- ATP + histone -> ADP + phosphohistone (calf thymus histone II-S, poor substrate); Gallus gallus [Scott-Woo 1988, Ikebe 1990]
- ATP + histone -> ADP + phosphohistone (histone III-S); Gallus gallus, Bos taurus [Scott-Woo 1988, Ikebe 1990]
- ATP + histone -> ADP + phosphohistone (histone V-S); Bos taurus [Scott-Woo 1988]
- ATP + histone deacetylase 4 -> ADP + phosphorylated histone deacetylase 4; Mus musculus [Backs 2008]
- ATP + histone deacetylase 5 -> ADP + phosphorylated histone deacetylase 5; Homo sapiens, Oryctolagus cuniculus [Bossuyt 2008]
- ATP + histone deacetylase 5 -> ADP + phosphorylated histone deacetylase 5 (whereas histone deacetylase 5 alone is unresponsive to CaMKII, it becomes responsive to CaMKII in the presence of histone deacetylase 4); Mus musculus [Backs 2008]
- ATP + histone H1 -> ADP + phosphorylated histone H1 (rat CaMKIV prefers histone H1 over myelin basic protein, while Danio rerio CaMKIV does not); Danio rerio [Nimura 2010]
- ATP + histone IIA -> ADP + phosphorylated histone IIA; Funaria hygrometrica [D'Souza 2003]
- ATP + histone IIIS -> ADP + phosphorylated histone IIIS; Funaria hygrometrica, Nicotiana tabacum [D'Souza 2003, Ma 2004]
- ATP + histone IIS -> ADP + phosphorylated histone IIS; Candida albicans [Dhillon 2003]
- ATP + histone type IIA -> ADP + phosphorylated histone type IIA; Coprinopsis cinerea, Coprinopsis cinerea 326 [Yamashita 2018]
- ATP + histone VI -> ADP + phosphorylated histone VI; Funaria hygrometrica [D'Souza 2003]
- ATP + histone VIIS -> ADP + phosphorylated histone VIIS; Funaria hygrometrica [D'Souza 2003]
- ATP + histone VIS -> ADP + phosphorylated histone VIS; Funaria hygrometrica [D'Souza 2003]
- ATP + histone VS -> ADP + phosphorylated histone VS; Funaria hygrometrica [D'Souza 2003]
- ATP + Homer3 protein -> ADP + Homer3 phosphoprotein (Homer3 protein is phosphorylated at Ser120, Ser159, and Ser176 by CaMKII); Mus musculus [Mizutani 2008]
- ATP + human cardiac sodium channel NaV1.5 -> ADP + phosphorylated human cardiac sodium channel NaV1.5 (the intracellular loop between domains 1 and 2 of cardiac sodium channel NaV1.5 is phosphorylated specifically at the Ser516 and Thr594 sites); Rattus norvegicus [Ashpole 2012]
- ATP + I-kappaB -> ADP + phosphorylated I-kappaB (substrate of CaM-KII); Mus musculus, Homo sapiens, Rattus norvegicus [Rodriguez-Mora 2005b]
- ATP + Kemptide -> ADP + LRRAS(P)LG (i.e. LRRASLG, low activity); Candida albicans [Dhillon 2003]
- ATP + Kir6.2 subunit of cardiac ATP-sensitive potassium channel -> ADP + phosphorylated Kir6.2 subunit of cardiac ATP-sensitive potassium channel; Mus musculus [Sierra 2013]
- ATP + KKALRRQETVDAL -> ADP + KKALRRQET(P)VDAL (i.e. autocamtide-2); Candida albicans [Dhillon 2003]
- ATP + L-type Ca2+ channel -> ADP + phosphorylated L-type Ca2+ channel (inactivation by CaMKII); Mus musculus, Homo sapiens, Oryctolagus cuniculus [Maier 2007]
- ATP + microtubule affinity regulating kinase 2 -> ADP + phosphorylated microtubule affinity regulating kinase 2 (i.e. MARK2, recombinant myc-tagged MARK2 expressed in HEK-293 cells, mutational determination of phosphorylation sites, overview); Rattus norvegicus [Uboha 2007]
- ATP + microtubule associated protein 2 -> ADP + phosphorylated microtubule associated protein 2; Rattus norvegicus [Hoshi 1989]
- ATP + microtubule-associated protein 2 -> ADP + microtubule-associated protein 2 phosphate; Aplysia californica, Bos taurus [Schulman 1985, Ishiguro 1992]
- ATP + microtubule-associated protein 2 -> ADP + microtubule-associated protein 2 phosphate (ATP preferred to GTP); Rattus norvegicus [Boulton 1991]
- ATP + microtubule-associated protein 2 -> ADP + microtubule-associated protein 2 phosphate (as good as myelin basic protein); Rattus norvegicus [Hoshi 1989]
- ATP + microtubule-associated protein 2 -> ADP + microtubule-associated protein 2 phosphate (i.e. MAP-2, preferred substrate); Rattus norvegicus [Schanen 1992]
- ATP + microtubule-associated protein 2 -> ADP + microtubule-associated protein 2 phosphate (not MAP-1); Rattus norvegicus [Schulman 1985]
- ATP + microtubule-associated protein 2 -> ADP + microtubule-associated protein 2 phosphate (phosphorylation sites are serine and threonine); Rattus norvegicus [Boulton 1991, Hoshi 1989]
- ATP + microtubule-associated protein 2 -> ADP + microtubule-associated protein 2 phosphate (rat brain: broad specificity); Rattus norvegicus [Schulman 1985]
- ATP + microtubule-associated protein tau -> ?; Rattus norvegicus, Bos taurus [Schulman 1985, Ishiguro 1992]
- ATP + microtubule-associated protein tau -> ? (Ca2+/calmodulin dependent autophosphorylation); Rattus norvegicus, Bos taurus [Baudier 1987]
- ATP + microtubule-associated protein tau -> ? (all 4 tau-species, but about 50% of tau1 and tau2 protein remains resistant to phosphorylation); Rattus norvegicus, Bos taurus [Baudier 1987]
- ATP + myelin basic protein -> ?; Rattus norvegicus [Schanen 1992]
- ATP + myelin basic protein -> ? (best substrate); Rattus norvegicus [Boulton 1991]
- ATP + myelin basic protein -> ? (phosphorylation sites: serine); Rattus norvegicus [Hoshi 1989]
- ATP + myelin basic protein -> ? (phosphorylation sites: threonine); Rattus norvegicus [Boulton 1991, Hoshi 1989]
- ATP + myelin basic protein -> ADP + phosphorylated myelin basic protein (modest activity); Coprinopsis cinerea, Coprinopsis cinerea 326 [Yamashita 2018]
- ATP + myelin basic protein -> ADP + phosphorylated myelin basic protein (rat CaMKIV prefers histone H1 over myelin basic protein, while Danio rerio CaMKIV does not); Danio rerio [Nimura 2010]
- ATP + myosin -> ADP + phosphomyosin; Bos taurus [Scott-Woo 1988]
- ATP + myosin -> ADP + phosphomyosin (isolated light chain of smooth-muscle myosin, phosphorylated at 80% the rate of caldesmon); Gallus gallus [Scott-Woo 1988, Ikebe 1990]
- ATP + myosin II light chain -> ADP + phosphorylated myosin II light chain (recombinant substrate from Physarum polycephalum, phosphorylation at Ser18, phosphorylation site analysis, no phosphorylation of substrate mutant S18A); Physarum polycephalum, Physarum polycephalum Ng-1 [Nakamura 2005]
- ATP + myosin light chain -> ? (poor); Rattus norvegicus [Boulton 1991]
- ATP + myosin light chain -> ? (smooth-muscle, cardiac); Rattus norvegicus [Boulton 1991]
- ATP + myosin light chain -> ? (smooth-muscle, myosin, rat brain); Rattus norvegicus [Schulman 1985]
- ATP + myosin light chain -> ? (smooth-muscle, skeletal muscle); Rattus norvegicus [Schulman 1985]
- ATP + myosin light chain -> ADP + phosphorylated myosin light chain (modest activity); Coprinopsis cinerea, Coprinopsis cinerea 326 [Yamashita 2018]
- ATP + Na+-channel -> ADP + phosphorylated Na+-channel; Mus musculus [Wagner 2006]
- ATP + NADPH oxidase 5 -> ADP + phosphoraletd NADPH oxidase 5 (phosphorylation on Thr494, Ser498, Ser475, Ser502, and Ser675); Homo sapiens [Pandey 2011]
- ATP + neuronal nitric-oxide synthase -> ADP + phosphorylated neuronal nitric-oxide synthase (phosphorylation at Ser741 by CaM-K Ialpha, wild-type and truncation mutant 1-293 inhibits neuronal nitric-oxide synthase, nNOS, no substrate of CaM-K IIalpha and CaM-K IV, determination of phosphorylation sites by analytical SDS-PAGE); Rattus norvegicus [Song 2004]
- ATP + NHE-1 -> ADP + phosphorylated NHE-1 (a Na+-H+-exchanging protein, phosphorylation by CaMKII at the intracellular cytoplasmic domain); Rattus norvegicus [Mattiazzi 2007]
- ATP + NMDA receptor -> ADP + phosphorylated NMDA receptor; Mus musculus [Luo 2008]
- ATP + Notch1 protein -> ADP + phosphorylated Notch1 protein; Mus musculus [Choi 2013]
- ATP + PC12 pheochromacytoma cell line protein substrate pp250 -> ?; Rattus norvegicus [Schanen 1992]
- ATP + peptide AC2 -> ADP + phosphorylated peptides AC2 (Ca2+-independent autonomous activity after Thr286 autophosphorylation is65% of maximal stimulated activity); Mus musculus [Coultrap 2010]
- ATP + phosphatidylinositol 3-kinase -> ADP + phosphorylated phosphatidylinositol 3-kinase; Gallus gallus [Perez-Garcia 2008]
- ATP + phospholamban -> ADP + phosphorylated phospholamban; Rattus norvegicus [Said 2008, Perrino 2011]
- ATP + phosvitin -> ADP + phosphorylated phosvitin; Candida albicans [Dhillon 2003]
- ATP + PLN -> ADP + phosphorylated PLN (a sarcoplasmic reticulum protein, phosphorylation by CaMKII at Thr17); Rattus norvegicus [Mattiazzi 2007]
- ATP + PLRRTLSVAA -> ADP + ?; Mus musculus [Anderson 2004]
- ATP + PLRRTLSVAA-amide -> ADP + phosphorylated PLRRTLSVAA-amide (glycogen synthase-derived peptide GSP); Rattus norvegicus [Yamagata 2004]
- ATP + protamin -> ADP + phosphorylated protamin (low activity); Candida albicans [Dhillon 2003]
- ATP + protein -> ADP + phosphoprotein (autophosphorylation); Drosophila melanogaster, Rattus norvegicus [Cho 1991, Picciotto 1993]
- ATP + protein -> ADP + phosphoprotein (autophosphorylation at Thr177); Rattus norvegicus [Picciotto 1993]
- ATP + protein -> ADP + phosphoprotein (autophosphorylation of Ca2+/calmodulin-dependent protein kinase II converts the enzyme to a Ca2+-independent form, autophosphorylation site is Thr286 in the alpha subunit); Rattus norvegicus [Thiel 1988]
- ATP + protein CREB -> ADP + phosphorylated protein CREB (i.e. cyclic AMP-response element binding protein); Rattus norvegicus [Takeda 2007]
- ATP + protein CREB activation by phosphorylation; products: ADP + phosphorylated protein CREB; Mus musculus, Mus musculus C57/Bl [Ang 2007]
- ATP + protein ERK activation by phosphorylation; products: ADP + phosphorylated protein ERK; Mus musculus, Mus musculus C57/Bl [Ang 2007]
- ATP + protein HDAC -> ADP + phosphorylated protein HDAC (nuclear CaMKII); Mus musculus [Li 2006]
- ATP + protein kinase B -> ADP + phosphorylated protein kinase B; Gallus gallus [Perez-Garcia 2008]
- ATP + protein kinase G -> ADP + phosphorylated protein kinase G; Rattus norvegicus [Chen 2008]
- ATP + protein PLN -> ADP + phosphorylated protein PLN (a sarcoplasmic reticulum protein, phosphorylation by CaMKII at Thr17); Mus musculus [Li 2006]
- ATP + PSD-95 -> ADP + phosphorylated PSD-95 (a protein implicated in the scaffolding and trafficking of AMPA receptors); Homo sapiens [Tsui 2006]
- ATP + Raf-1 protein -> ADP + phosphorylated Raf-1 protein; Rattus norvegicus [Salzano 2012]
- ATP + ryanodine receptor type 2 -> ADP + phosphorylated ryanodine receptor type 2; Rattus norvegicus [Said 2008]
- ATP + S6-kinase II -> ? (phosphorylation sites: serine and threonine); Xenopus sp., Bos taurus [Sturgill 1988, Ishiguro 1992]
- ATP + Stargazin -> ADP + phosphorylated Stargazin (a protein implicated in the scaffolding and trafficking of AMPA receptors); Homo sapiens [Tsui 2006]
- ATP + STAT3 -> ADP + phosphorylated STAT3; Homo sapiens [Si 2008]
- ATP + stress-induced phosphoprotein 1 -> ADP + phosphorylated stress-induced phosphoprotein 1 (phosphorylated on Ser198); Homo sapiens [Masaoka 2008]
- ATP + synapsin -> ? (rat brain); Rattus norvegicus [Schulman 1985]
- ATP + synapsin -> ADP + phosphosynapsin; Bos taurus [Scott-Woo 1988]
- ATP + synapsin -> ADP + phosphosynapsin (brain synapsin best substrate of chicken gizzard caldesmon kinase); Gallus gallus [Scott-Woo 1988]
- ATP + synapsin -> ADP + phosphosynapsin (brain synapsin best substrate, phosphorylated at 950% the rate of caldesmon); Gallus gallus [Ikebe 1990]
- ATP + synapsin I -> ADP + phosphorylated synapsin I (substrate of CaM-KI); Mus musculus, Homo sapiens, Rattus norvegicus [Rodriguez-Mora 2005b]
- ATP + synapsin I -> ADP + phosphosynapsin I; Homo sapiens [Ishida 2008]
- ATP + synapsin II -> ADP + phosphorylated synapsin II (substrate of CaM-KI); Mus musculus, Homo sapiens, Rattus norvegicus [Rodriguez-Mora 2005b]
- ATP + synGAP -> ADP + phosphorylated synGAP (activation of the neuron-specific Ras GTPase-activating protein, synGAP, by phosphorylation through CaMKII at Ser1123, Ser1058, Ser750, Ser751, Ser756, Ser764, and Ser/65, reduced activity with synGAP serines phosphorylation site mutants, determination of phosphorylation sites by mass spectrometry, overview); Rattus norvegicus [Oh 2004]
- ATP + syntide-2 -> ADP + phosphorylated syntide-2; Homo sapiens, Cavia porcellus, Danio rerio [Ishikawa 2003, Vibert 2008, Nimura 2010]
- ATP + syntide-2 -> ADP + phosphorylated syntide-2 (a peptide containing the R-X-X-S/T consensus phosphorylation site 2 of glycogen synthase within the sequence); Mus musculus, Caenorhabditis elegans [Hoffman 2011]
- ATP + syntide-2 -> ADP + phosphorylated syntide-2 (a peptide substrate); Rattus norvegicus [Coultrap 2014]
- ATP + syntide-2 -> ADP + phosphorylated syntide-2 (i.e. PLARTLSVAGLPGKK); Xenopus laevis, Candida albicans [Saneyoshi 2003, Dhillon 2003]
- ATP + syntide-2 -> ADP + phosphorylated syntide-2 (i.e. PLARTLSVAGLPGKK, synthetic peptide substrate); Nicotiana tabacum [Ma 2004]

References:
[Schulman 1985] Schulman, H.; Kuret, J.; Bennett Jefferson, A.; Nose, P.S.; Spitzer, K.H. Ca2+/calmodulin-dependent microtubule-associated protein 2 kinase: broad substrate specificity and multifunctional potential in diverse tissues (1985), Biochemistry, 24, 5320-5327.
[Schanen 1992] Schanen, N.C.; Landreth, G. Isolation and characterization of microtubule-associated protein 2 (MAP2) kinase from rat brain (1992), Mol. Brain Res., 14, 43-50.
[Baudier 1987] Baudier, J.; Cole, R.D. Phosphorylation of tau proteins to a state like that in Alzheimers brain is catalyzed by a calcium/calmodulin-dependent kinase and modulated by phospholipids (1987), J. Biol. Chem., 262, 17577-17583.
[Boulton 1991] Boulton, T.G.; Gregory, J.S.; Cobb, M.H. Purification and properties of extracellular signal-regulated kinase 1, an insulin-stimulated microtubule-associated protein 2 kinase (1991), Biochemistry, 30, 278-286.
[Hoshi 1989] Hoshi, M.; Nishida, E.; Sakai, H. Characterization of a mitogen-activated, Ca2+-sensitive microtubule-associated protein-2 kinase (1989), Eur. J. Biochem., 184, 477-486.
[Sturgill 1988] Sturgill, T.W.; Ray, L.B.; Erikson, E.; Maller, J.L. Insulin-stimulated MAP-2 kinase phosphorylates and activates ribosomal protein S6 kinase II (1988), Nature, 334, 715-718.
[Ishiguro 1992] Ishiguro, K.; Takamatsu, M.; Tomizawa, K.; Omori, A.; Takahashi, M.; Arioka, M.; Uchida, T.; Imahori, K. Tau protein kinase I converts normal tau protein into A68-like component of paired helical filaments (1992), J. Biol. Chem., 267, 10897-10901.
[Hunter 1995] Hunter, T. Protein kinases and phosphatases: the yin and yang of protein phosphorylation and signaling (1995), Cell, 80, 225-236.
[Johnson 1996] Johnson, L.N.; Noble, M.E.M.; Owen, D.J. Active and inactive protein kinases: structural basis for regulation (1996), Cell, 85, 149-158.
[Thiel 1988] Thiel, G.; Czernik, A.J.; Gorelick, F.; Nairn, A.C.; Greengard, P. Ca2+/calmodulin-dependent protein kinase II: identification of threonine-286 as the autophosphorylation site in the alpha subunit associated with the generation of Ca2+-independent activity (1988), Proc. Natl. Acad. Sci. USA, 85, 6337-6341.
[Cho 1991] Cho, K.O.; Wall, J.B.; Pugh, P.C.; Ito, M.; Mueller, S.A.; Kennedy, M.B. The alpha subunit of type II Ca2+/calmodulin-dependent protein kinase is highly conserved in Drosophila (1991), Neuron, 7, 439-450.
[Picciotto 1993] Picciotto, M.R.; Czernik, A.J.; Nairn, A.C. Calcium/calmodulin-dependent protein kinase I. cDNA cloning and identification of autophosphorylation site (1993), J. Biol. Chem., 268, 26512-26521.
[Scott-Woo 1988] Scott-Woo, G.C.; Walsh, M.P. Autophosphorylation of smooth-muscle caldesmon (1988), Biochem. J., 252, 463-472.
[Ngai 1984] Ngai, P.K.; Walsh, M.P. Inhibition of smooth muscle actin-activated myosin Mg2+-ATPase activity by caldesmon (1984), J. Biol. Chem., 259, 13656-13659.
[Ngai 1985] Ngai, P.K.; Walsh, M.P. Properties of caldesmon isolated from chicken gizzard (1985), Biochem. J., 230, 695-707.
[Ikebe 1990] Ikebe, M.; Reardon, S.; Scott-Woo, G.C.; Zhou, Z.; Koda, Y. Purification and characterization of calmodulin-dependent multifunctional protein kinase from smooth muscle: isolation of caldesmon kinase (1990), Biochemistry, 29, 11242-11248.
[Krymsky 1999] Krymsky, M.A.; Chibalina, M.V.; Shirinsky, V.P.; Marston, S.B.; Vorotnikov, A.V. Evidence against the regulation of caldesmon inhibitory activity by p42/p44erk mitogen-activated protein kinase in vitro and demonstration of another caldesmon kinase in intact gizzard smooth muscle (1999), FEBS Lett., 452, 254-258.
[Nakamura 2005] Nakamura, A.; Hanyuda, Y.; Okagaki, T.; Takagi, T.; Kohama, K. A calmodulin-dependent protein kinase from lower eukaryote Physarum polycephalum (2005), Biochem. Biophys. Res. Commun., 328, 838-844.
[Zhang 2004] Zhang, T.; Brown, J.H. Role of Ca2+/calmodulin-dependent protein kinase II in cardiac hypertrophy and heart failure (2004), Cardiovasc. Res., 63, 476-486.
[Saneyoshi 2003] Saneyoshi, T.; Kume, S.; Mikoshiba, K. Calcium/calmodulin-dependent protein kinase I in Xenopus laevis (2003), Comp. Biochem. Physiol. B, 134B, 499-507.
[Pan 2005] Pan, F.; Means, A.R.; Liu, J.O. Calmodulin-dependent protein kinase IV regulates nuclear export of Cabin1 during T-cell activation (2005), EMBO J., 24, 2104-2113.
[Rodriguez-Mora 2005b] Rodriguez-Mora, O.; LaHair, M.M.; Howe, C.J.; McCubrey, J.A.; Franklin, R.A. Calcium/calmodulin-dependent protein kinases as potential targets in cancer therapy (2005), Expert Opin. Ther. Targets, 9, 791-808.
[Ishikawa 2003] Ishikawa, Y.; Tokumitsu, H.; Inuzuka, H.; Murata-Hori, M.; Hosoya, H.; Kobayashi, R. Identification and characterization of novel components of a Ca2+/calmodulin-dependent protein kinase cascade in HeLa cells (2003), FEBS Lett., 550, 57-63.
[Song 2004] Song, T.; Hatano, N.; Horii, M.; Tokumitsu, H.; Yamaguchi, F.; Tokuda, M.; Watanabe, Y. Calcium/calmodulin-dependent protein kinase I inhibits neuronal nitric-oxide synthase activity through serine 741 phosphorylation (2004), FEBS Lett., 570, 133-137.
[Oh 2004] Oh, J.S.; Manzerra, P.; Kennedy, M.B. Regulation of the neuron-specific Ras GTPase-activating protein, synGAP, by Ca2+/calmodulin-dependent protein kinase II (2004), J. Biol. Chem., 279, 17980-17988.
[Anderson 2004] Anderson, K.A.; Noeldner, P.K.; Reece, K.; Wadzinski, B.E.; Means, A.R. Regulation and function of the calcium/calmodulin-dependent protein kinase IV/protein serine/threonine phosphatase 2A signaling complex (2004), J. Biol. Chem., 279, 31708-31716.
[D'Souza 2003] D'Souza, J.S.; Johri, M.M. Purification and characterization of a Ca2+-dependent/calmodulin-stimulated protein kinase from moss chloronema cells (2003), J. Biosci., 28, 223-233.
[Yamagata 2004] Yamagata, Y.; Obata, K. Ca2+/calmodulin-dependent protein kinase II is reversibly autophosphorylated, inactivated and made sedimentable by acute neuronal excitation in rats in vivo (2004), J. Neurochem., 91, 745-754.
[Dhillon 2003] Dhillon, N.K.; Sharma, S.; Khuller, G.K. Biochemical characterization of Ca2+/calmodulin dependent protein kinase from Candida albicans (2003), Mol. Cell. Biochem., 252, 183-191.
[Fang 2005] Fang, L.; Wu, J.; Zhang, X.; Lin, Q.; Willis, W.D. Calcium/calmodulin dependent protein kinase II regulates the phosphorylation of cyclic AMP-responsive element-binding protein of spinal cord in rats following noxious stimulation (2005), Neurosci. Lett., 374, 1-4.
[Ma 2004] Ma, L.; Liang, S.; Jones, R.L.; Lu, Y.T. Characterization of a novel calcium/calmodulin-dependent protein kinase from tobacco (2004), Plant Physiol., 135, 1280-1293.
[Robison 2007] Robison, A.J.; Winder, D.G.; Colbran, R.J.; Bartlett, R.K. Oxidation of calmodulin alters activation and regulation of CaMKII (2007), Biochem. Biophys. Res. Commun., 356, 97-101.
[Li 2006] Li, B.; Dedman, J.R.; Kaetzel, M.A. Nuclear Ca2+/calmodulin-dependent protein kinase II in the murine heart (2006), Biochim. Biophys. Acta, 1763, 1275-1281.
[Takeda 2007] Takeda, H.; Kitaoka, Y.; Hayashi, Y.; Kumai, T.; Munemasa, Y.; Fujino, H.; Kobayashi, S.; Ueno, S. Calcium/calmodulin-dependent protein kinase II regulates the phosphorylation of CREB in NMDA-induced retinal neurotoxicity (2007), Brain Res., 1184, 306-3015.
[Maier 2007] Maier, L.S.; Bers, D.M. Role of Ca2+/calmodulin-dependent protein kinase (CaMK) in excitation-contraction coupling in the heart (2007), Cardiovasc. Res., 73, 631-640.
[Mattiazzi 2007] Mattiazzi, A.; Vittone, L.; Mundina-Weilenmann, C. Ca2+/calmodulin-dependent protein kinase: a key component in the contractile recovery from acidosis (2007), Cardiovasc. Res., 73, 648-656.
[Tsui 2006] Tsui, J.; Malenka, R.C. Substrate localization creates specificity in calcium/calmodulin-dependent protein kinase II signaling at synapses (2006), J. Biol. Chem., 281, 13794-13804.
[Ang 2007] Ang, E.S.; Zhang, P.; Steer, J.H.; Tan, J.W.; Yip, K.; Zheng, M.H.; Joyce, D.A.; Xu, J. Calcium/calmodulin-dependent kinase activity is required for efficient induction of osteoclast differentiation and bone resorption by receptor activator of nuclear factor kappa B ligand (RANKL) (2007), J. Cell. Physiol., 212, 787-795.
[Wagner 2006] Wagner, S.; Dybkova, N.; Rasenack, E.C.; Jacobshagen, C.; Fabritz, L.; Kirchhof, P.; Maier, S.K.; Zhang, T.; Hasenfuss, G.; Brown, J.H.; Bers, D.M.; Maier, L.S. Ca2+/calmodulin-dependent protein kinase II regulates cardiac Na+ channels (2006), J. Clin. Invest., 116, 3127-3138.
[Calderilla-Barbosa 2006] Calderilla-Barbosa, L.; Ortega, A.; Cisneros, B. Phosphorylation of dystrophin Dp71d by Ca2+/calmodulin-dependent protein kinase II modulates the Dp71d nuclear localization in PC12 cells (2006), J. Neurochem., 98, 713-722.
[Uboha 2007] Uboha, N.V.; Flajolet, M.; Nairn, A.C.; Picciotto, M.R. A calcium- and calmodulin-dependent kinase Ialpha/microtubule affinity regulating kinase 2 signaling cascade mediates calcium-dependent neurite outgrowth (2007), J. Neurosci., 27, 4413-4423.
[Ishiguro 2006] Ishiguro, K.; Green, T.; Rapley, J.; Wachtel, H.; Giallourakis, C.; Landry, A.; Cao, Z.; Lu, N.; Takafumi, A.; Goto, H.; Daly, M.J.; Xavier, R.J. Ca2+/calmodulin-dependent protein kinase II is a modulator of CARMA1-mediated NF-kappaB activation (2006), Mol. Cell. Biol., 26, 5497-5508.
[Ishiguro 2007] Ishiguro, K.; Ando, T.; Goto, H.; Xavier, R. Bcl10 is phosphorylated on Ser138 by Ca2+/calmodulin-dependent protein kinase II (2007), Mol. Immunol., 44, 2095-2100.
[Said 2008] Said, M.; Becerra, R.; Palomeque, J.; Rinaldi, G.; Kaetzel, M.A.; Diaz-Sylvester, P.L.; Copello, J.A.; Dedman, J.R.; Mundina-Weilenmann, C.; Vittone, L.; Mattiazzi, A. Increased intracellular Ca2+ and SR Ca2+ load contribute to arrhythmias after acidosis in rat heart. Role of Ca2+/calmodulin-dependent protein kinase II (2008), Am. J. Physiol. Heart Circ. Physiol., 295, H1669-H1683.
[Chen 2008] Chen, G.D.; Peng, M.L.; Wang, P.Y.; Lee, S.D.; Chang, H.M.; Pan, S.F.; Chen, M.J.; Tung, K.C.; Lai, C.Y.; Lin, T.B. Calcium/calmodulin-dependent kinase II mediates NO-elicited PKG activation to participate in spinal reflex potentiation in anesthetized rats (2008), Am. J. Physiol. Regul. Integr. Comp. Physiol., 294, R487-R493.
[Ishida 2008] Ishida, A.; Sueyoshi, N.; Shigeri, Y.; Kameshita, I. Negative regulation of multifunctional Ca2+/calmodulin-dependent protein kinases: physiological and pharmacological significance of protein phosphatases (2008), Br. J. Pharmacol., 154, 729-740.
[Wang 2008a] Wang, P.; Wang, W.P.; Sun-Zhang, W.P.; Wang, H.X.; Yan-Lou, H.X.; Fan, Y.H. Impaired spatial learning related with decreased expression of calcium/calmodulin-dependent protein kinase IIalpha and cAMP-response element binding protein in the pentylenetetrazol-kindled rats (2008), Brain Res., 1238, 108-117.
[Si 2008] Si, J.; Collins, S.J. Activated Ca2+/calmodulin-dependent protein kinase IIgamma is a critical regulator of myeloid leukemia cell proliferation (2008), Cancer Res., 68, 3733-3742.
[Bossuyt 2008] Bossuyt, J.; Helmstadter, K.; Wu, X.; Clements-Jewery, H.; Haworth, R.S.; Avkiran, M.; Martin, J.L.; Pogwizd, S.M.; Bers, D.M. Ca2+/calmodulin-dependent protein kinase IIdelta and protein kinase D overexpression reinforce the histone deacetylase 5 redistribution in heart failure (2008), Circ. Res., 102, 695-702.
[Masaoka 2008] Masaoka, T.; Nishi, M.; Ryo, A.; Endo, Y.; Sawasaki, T. The wheat germ cell-free based screening of protein substrates of calcium/calmodulin-dependent protein kinase II delta (2008), FEBS Lett., 582, 1795-1801.
[Perez-Garcia 2008] Perez-Garcia, M.J.; Gou-Fabregas, M.; de Pablo, Y.; Llovera, M.; Comella, J.X.; Soler, R.M. Neuroprotection by neurotrophic factors and membrane depolarization is regulated by calmodulin kinase IV (2008), J. Biol. Chem., 283, 4133-4144.
[Wang 2008c] Wang, H.; Wu, L.J.; Zhang, F.; Zhuo, M. Roles of calcium-stimulated adenylyl cyclase and calmodulin-dependent protein kinase IV in the regulation of FMRP by group I metabotropic glutamate receptors (2008), J. Neurosci., 28, 4385-4397.
[Mizutani 2008] Mizutani, A.; Kuroda, Y.; Futatsugi, A.; Furuichi, T.; Mikoshiba, K. Phosphorylation of Homer3 by calcium/calmodulin-dependent kinase II regulates a coupling state of its target molecules in Purkinje cells (2008), J. Neurosci., 28, 5369-5382.
[Houston 2008] Houston, C.M.; Hosie, A.M.; Smart, T.G. Distinct regulation of beta2 and beta3 subunit-containing cerebellar synaptic GABAA receptors by calcium/calmodulin-dependent protein kinase II (2008), J. Neurosci., 28, 7574-7584.
[Backs 2008] Backs, J.; Backs, T.; Bezprozvannaya, S.; McKinsey, T.A.; Olson, E.N. Histone deacetylase 5 acquires calcium/calmodulin-dependent kinase II responsiveness by oligomerization with histone deacetylase 4 (2008), Mol. Cell. Biol., 28, 3437-3445.
[Saneyoshi 2008] Saneyoshi, T.; Wayman, G.; Fortin, D.; Davare, M.; Hoshi, N.; Nozaki, N.; Natsume, T.; Soderling, T.R. Activity-dependent synaptogenesis: regulation by a CaM-kinase kinase/CaM-kinase I/betaPIX signaling complex (2008), Neuron, 57, 94-107.
[Sanchez-Blazquez 2008] Sanchez-Blazquez, P.; Rodriguez-Munoz, M.; Montero, C.; de la Torre-Madrid, E.; Garzon, J. Calcium/calmodulin-dependent protein kinase II supports morphine antinociceptive tolerance by phosphorylation of glycosylated phosducin-like protein (2008), Neuropharmacology, 54, 319-330.
[Vibert 2008] Vibert, Y.M.; Ashraf, Q.M.; Mishra, O.P.; Delivoria-Papadopoulos, M. Mechanism of Ca2+-influx and Ca2+/calmodulin-dependent protein kinase IV activity during in utero hypoxia in cerebral cortical neuronal nuclei of the guinea pig fetus at term (2008), Neurosci. Lett., 440, 227-231.
[Aiba 2010] Aiba, T.; Hesketh, G.G.; Liu, T.; Carlisle, R.; Villa-Abrille, M.C.; ORourke, B.; Akar, F.G.; Tomaselli, G.F. Na+ channel regulation by Ca2+/calmodulin and Ca2+/calmodulin-dependent protein kinase II in guinea-pig ventricular myocytes (2010), Cardiovasc. Res., 85, 454-463.
[Luo 2008] Luo, F.; Yang, C.; Chen, Y.; Shukla, P.; Tang, L.; Wang, L.X.; Wang, Z.J. Reversal of chronic inflammatory pain by acute inhibition of Ca2+/calmodulin-dependent protein kinase II (2008), J. Pharmacol. Exp. Ther., 325, 267-275.
[Huynh 2011] Huynh, Q.K.; Pagratis, N. Kinetic mechanisms of Ca++/calmodulin dependent protein kinases (2011), Arch. Biochem. Biophys., 506, 130-136.
[Perrino 2011] Perrino, B.A. Regulation of gastrointestinal motility by Ca2+/calmodulin-stimulated protein kinase II (2011), Arch. Biochem. Biophys., 510, 174-181.
[Choi 2013] Choi, Y.H.; Ann, E.J.; Yoon, J.H.; Mo, J.S.; Kim, M.Y.; Park, H.S. Calcium/calmodulin-dependent protein kinase IV (CaMKIV) enhances osteoclast differentiation via the up-regulation of Notch1 protein stability (2013), Biochim. Biophys. Acta, 1833, 69-79.
[Salzano 2012] Salzano, M.; Rusciano, M.R.; Russo, E.; Bifulco, M.; Postiglione, L.; Vitale, M. Calcium/calmodulin-dependent protein kinase II (CaMKII) phosphorylates Raf-1 at serine 338 and mediates Ras-stimulated Raf-1 activation (2012), Cell Cycle, 11, 2100-2106.
[Hoffman 2011] Hoffman, L.; Stein, R.A.; Colbran, R.J.; Mchaourab, H.S. Conformational changes underlying calcium/calmodulin-dependent protein kinase II activation (2011), EMBO J., 30, 1251-1262.
[Nimura 2010] Nimura, T.; Sugiyama, Y.; Sueyoshi, N.; Shigeri, Y.; Ishida, A.; Kameshita, I. A minimum size homologue of Ca2+/calmodulin-dependent protein kinase IV naturally occurring in zebrafish (2010), J. Biochem., 147, 857-865.
[Coultrap 2010] Coultrap, S.J.; Buard, I.; Kulbe, J.R.; DellAcqua, M.L.; Bayer, K.U. CaMKII autonomy is substrate-dependent and further stimulated by Ca2+/calmodulin (2010), J. Biol. Chem., 285, 17930-17937.
[Kukimoto-Niino 2011] Kukimoto-Niino, M.; Yoshikawa, S.; Takagi, T.; Ohsawa, N.; Tomabechi, Y.; Terada, T.; Shirouzu, M.; Suzuki, A.; Lee, S.; Yamauchi, T.; Okada-Iwabu, M.; Iwabu, M.; Kadowaki, T.; Minokoshi, Y.; Yokoyama, S. Crystal structure of the Ca2+/calmodulin-dependent protein kinase kinase in complex with the inhibitor STO-609 (2011), J. Biol. Chem., 286, 22570-22579.
[Ashpole 2012] Ashpole, N.M.; Herren, A.W.; Ginsburg, K.S.; Brogan, J.D.; Johnson, D.E.; Cummins, T.R.; Bers, D.M.; Hudmon, A. Ca2+/calmodulin-dependent protein kinase II (CaMKII) regulates cardiac sodium channel NaV1.5 gating by multiple phosphorylation sites (2012), J. Biol. Chem., 287, 19856-19869.
[Sierra 2013] Sierra, A.; Zhu, Z.; Sapay, N.; Sharotri, V.; Kline, C.F.; Luczak, E.D.; Subbotina, E.; Sivaprasadarao, A.; Snyder, P.M.; Mohler, P.J.; Anderson, M.E.; Vivaudou, M.; Zingman, L.V.; Hodgson-Zingman, D.M. Regulation of cardiac ATP-sensitive potassium channel surface expression by calcium/calmodulin-dependent protein kinase II (2013), J. Biol. Chem., 288, 1568-1581.
[Pandey 2011] Pandey, D.; Gratton, J.P.; Rafikov, R.; Black, S.M.; Fulton, D.J. Calcium/calmodulin-dependent kinase II mediates the phosphorylation and activation of NADPH oxidase 5 (2011), Mol. Pharmacol., 80, 407-415.
[Coultrap 2014] Coultrap, S.J.; Bayer, K.U. Nitric oxide induces Ca2+-independent activity of the Ca2+/calmodulin-dependent protein kinase II (CaMKII) (2014), J. Biol. Chem., 289, 19458-19465.
[Yamashita 2018] Yamashita, M.; Sueyoshi, N.; Yamada, H.; Katayama, S.; Senga, Y.; Takenaka, Y.; Ishida, A.; Kameshita, I.; Shigeri, Y. Characterization of CoPK02, a Ca2+/calmodulin-dependent protein kinase in mushroom Coprinopsis cinerea (2018), Biosci. Biotechnol. Biochem., 82, 1335-1343 .
[Gocher 2017] Gocher, A.; Azabdaftari, G.; Euscher, L.; Dai, S.; Karacosta, L.; Franke, T.; Edelman, A. Akt activation by Ca2+/calmodulin-dependent protein kinase kinase 2 (CaMKK2) in ovarian cancer cells (2017), J. Biol. Chem., 292, 14188-14204 .